MNXR102433: Phospho-di-inositol-1-phosphate synthase

Reaction: CMP + Phospho-di-myo-inositol 1,1' phosphate = L-myo-Inositol 1-phosphate + CDP-1L-myo-inositol
Not balanced or not checked.

The same reaction in each source database:
- BiGG PDIPS (Phospho-di-inositol-1-phosphate synthase): CMP C9H12N3O8P + H+ + Phospho-di-myo-inositol 1,1' phosphate = CDP-Inositol + L-myo-Inositol 1-phosphate
